MNXR116728: DNA 5'-3' helicase

Reaction: a supercoiled duplex DNA + ATP + H2O = ADP + 2 a single stranded DNA + phosphate
Not balanced or not checked.
Compounds:
- a supercoiled duplex DNA (MNXM21942; metacycM:Supercoiled-Duplex-DNAs)
- ATP (MNXM3; chebi:30616), C10H12N5O13P3, charge -4, SMILES NC1=NC=NC2=C1N=CN2[C@@H]1O[C@H](COP(=O)([O-])OP(=O)([O-])OP(=O)([O-])[O-])[C@@H](O)[C@H]1O
- H2O (WATER; mnx:WATER), H2O, charge 0, SMILES [H]O[H]
- ADP (MNXM40333; chebi:456216), C10H12N5O10P2, charge -3, SMILES NC1=NC=NC2=C1N=CN2[C@@H]1O[C@H](COP(=O)([O-])OP(=O)([O-])[O-])[C@@H](O)[C@H]1O
- a single stranded DNA (MNXM82158; metacycM:Single-Stranded-DNAs), C15H21O19P4*5, charge -4, SMILES [*]OP(=O)([O-])OC[C@H]1O[C@@H]([*])C[C@@H]1OP(=O)([O-])OC[C@H]1O[C@@H]([*])C[C@@H]1OP(=O)([O-])OC[C@H]1O[C@@H]([*])C[C@@H]1OP(=O)([O-])O[*]
- phosphate (MNXM9; chebi:43474), HO4P, charge -2, SMILES [H]OP(=O)([O-])[O-]
EC numbers: 5.6.2.3 (DNA 5'-3' helicase); 5.6.2.4 (DNA 3'-5' helicase); 5.6.2.c; 5.6.2.d

The same reaction in each source database:
- MetaCyc RXN-11135: ATP + H2O + a supercoiled duplex DNA => ADP + phosphate + H+ + 2 a single stranded DNA
- MetaCyc RXN0-4261: ATP + H2O + a supercoiled duplex DNA => ADP + phosphate + 2 a single stranded DNA
- ModelSEED rxn44220: H2O + ATP + Supercoiled-Duplex-DNAs = ADP + Phosphate + 2 Single-Stranded-DNAs
